MITF (microphthalmia-associated transcription factor)
Signalling relations curated in SPIKE. Organism: Homo sapiens.

- Upstream: MIR182 inhibits (-) MITF. activity assay [Xu 2007, PMID 17597072]
- Upstream: MIR96 inhibits (-) MITF. activity assay [Xu 2007, PMID 17597072]
- Upstream: TGFB1 activates (+) MITF by transcription regulation. In the optic vesicle [Muller 2007, PMID 17728349]
- Upstream: PAX6 activates (+) MITF by transcription regulation. In the optic vesicle [Baumer 2003, PMID 12756174]
- Upstream: PAX2 activates (+) MITF by transcription regulation [Baumer 2003, PMID 12756174]
- Upstream: VSX2 inhibits (-) MITF by transcription regulation. In the optic vesicle [Rowan 2004, PMID 15459106] [Horsford 2005, PMID 15576400] [Nguyen 2000, PMID 10903182]
- Upstream: WNT1 activates (+) MITF by transcription regulation. In the optic vesicle [Fujimura 2009, PMID 19596317]
- Upstream: LHX2 activates (+) MITF by transcription regulation. In the optic vesicle [Yun 2009, PMID 19906857]
- Upstream: MIR137 inhibits (-) MITF [Bemis 2008, PMID 18316599]
- Upstream: RPS6KA1 inhibits (-) MITF by phosphorylation [Wu 2000, PMID 10673502]
- Upstream: RPS6KA1 activates (+) MITF by phosphorylation [Wu 2000, PMID 10673502]
- Upstream: MAPK1 activates (+) MITF by phosphorylation [Hemesath 1998, PMID 9440696]
- Upstream: PIAS3 inhibits (-) MITF by physical interaction [Levy 2002, PMID 11709556]
- Upstream: SOX10 activates (+) MITF by transcription regulation [Bondurand 2000, PMID 10942418] [Verastegui 2000, PMID 10938265] [Lee 2000, PMID 10973953] [Potterf 2000, PMID 10982026]
- Upstream: SOX10 regulates (effect not stated) MITF by transcription regulation [Verastegui 2000, PMID 10938265]
- Downstream: MITF inhibits (-) VSX2 by transcription regulation. In optic vesicle [Rowan 2004, PMID 15459106] [Nguyen 2000, PMID 10903182] [Horsford 2005, PMID 15576400]
- Interacts with: PIAS3 (IP) [PMID 16189514]; PER3 [PMID 14706856, 17516925]; EP300 [PMID 9660747]; UBE2I (IP) [PMID 16713569]; SUMO1 (IP) [PMID 16189514]; TFEB (IP) [PMID 16189514]; PAX6 (IP) [PMID 16189514]; FOS (IP) [PMID 16189514]; TFEC (IP) [PMID 16189514]